# DNA polymerase gamma
Type: complex
Organism: Homo sapiens
Identifier: SIGNOR-C378
Members: POLG, POLG2

Targets:
1. DNA polymerase gamma (complex) up-regulates DNA_repair (phenotype) (indirect). PMID 19837034
2. DNA polymerase gamma (complex) up-regulates DNA_replication (phenotype) (indirect). PMID 19837034